# hsa-miR-548ae-5p

Organism: Homo sapiens
Source: miRTarBase
Content: experimentally tested microRNA to target interactions; genes are those of the organism named

Weak evidence from HITS-CLIP, PMID 19536157 (4):
RYBP, SETD7, ZBTB37, SDAD1

Weak evidence from HITS-CLIP, PMID 23313552 (5):
- AQP3 (aquaporin 3 (Gill blood group))
- ITGB8 (integrin subunit beta 8)
- MKI67 (marker of proliferation Ki-67)
- PCGF5 (polycomb group ring finger 5)
- SLC43A3 (solute carrier family 43 member 3)

Weak evidence from HITS-CLIP, PMID 23706177 (1):
- MTHFD1 (methylenetetrahydrofolate dehydrogenase, cyclohydrolase and formyltetrahydrofolate synthetase 1)

Weak evidence from HITS-CLIP, PMID 23824327 (7):
- CLDN16 (claudin 16)
- CTCFL (CCCTC-binding factor like)
- EBNA1BP2 (EBNA1 binding protein 2)
- KDM5A (lysine demethylase 5A)
- LYRM2 (LYR motif containing 2)
- PLEKHG7 (pleckstrin homology and RhoGEF domain containing G7)
- PRKG2 (protein kinase cGMP-dependent 2)

Weak evidence from HITS-CLIP, PMID 24906430 (1):
SMIM15

Weak evidence from HITS-CLIP, PMID 27418678 (3):
- AKAP11 (A-kinase anchoring protein 11)
- MYO18A (myosin XVIIIA)
- ZNF395 (zinc finger protein 395)

Weak evidence from PAR-CLIP, PMID 20371350 (31):
BACH1, BBS10, BMI1, CBX3, CCDC80, CLDN12, COMMD3-BMI1, FOXK1, GRPEL2, HSP90AA1, KHSRP, KIAA1586, KIF3A, LEPROT, MAP2K1, MPZL1, MSANTD4, NHS, PLAGL2, PRRC1, RAB8B, RCC2, SLC67A2, TBC1D13, THRAP3,
TNIP2, VDAC2, YAP1, ZBTB43, ZNF724, ZWINT

Weak evidence from PAR-CLIP, PMID 21572407 (51):
SPC25, GIMAP4, ACSM2B, HMGN2, PEX7, DR1, PCMTD1, WBP4, H2BC5, KLRC3, RPL7L1, PDE12, PTBP1, SH3BGRL, RGPD4, GPC4, ANGPTL3, HPRT1, XIAP, XKR9, KLHL28, SLC35D4, UBE2D2, PRELID1, KLF7,
SIK1, ABHD5, KATNAL1, FAM135A, SIX4, ATP5MC3, MKLN1, SPCS3, PARP15, HOXA13, METTL8, CHEK2, MAP2K4, SYNCRIP, ENPP5, CRNKL1, SLC5A3, LIPA, GPR27, PTP4A1, KPNA1, FOXN2, FAM53C, ESYT1, G3BP1,
UBE2H

Weak evidence from PAR-CLIP, PMID 22012620 (16):
- CCNB1 (cyclin B1)
- HMBOX1 (homeobox containing 1)
- EFNA5 (ephrin A5)
- CSE1L (chromosome segregation 1 like)
- ARL13B (ARF like GTPase 13B)
- RAB32 (RAB32, member RAS oncogene family)
- GDE1 (glycerophosphodiester phosphodiesterase 1)
- RBM4B (RNA binding motif protein 4B)
- IKZF5 (IKAROS family zinc finger 5)
- FRY (FRY microtubule binding protein)
- PANX1 (pannexin 1)
- SHISA9 (shisa family member 9)
- TMEM41B (transmembrane protein 41B)
- SLC9A4 (solute carrier family 9 member A4)
- PAFAH1B2 (platelet activating factor acetylhydrolase 1b catalytic subunit 2)
- ETNK1 (ethanolamine kinase 1)

Weak evidence from PAR-CLIP, PMID 22100165 (17):
ZDHHC21, PRPS1L1, GTF2H5, PTCHD1, FEM1C, ZNRF2, ZNF562, SAMD8, MRPS5, NEK7, VLDLR, SEM1, PLET1, NECTIN3, TM6SF1, ZNF207, MCC

Weak evidence from PAR-CLIP, PMID 22291592 (1):
- ZBTB20 (zinc finger and BTB domain containing 20)

Weak evidence from PAR-CLIP, PMID 23446348 (16):
DDIT4, TRA2B, GRM5, RSBN1, BRIX1, TM9SF3, MTHFD2, ACTN4, NPM3, ZNF711, POLR1B, LRRC55, ZNF154, YOD1, CYP20A1, ANP32B

Weak evidence from PAR-CLIP, PMID 23592263 (20):
KIF2C, ERH, XRCC6, PHB2, GTPBP2, CEP120, FAM3C, ZBTB38, YWHAE, IPMK, MTMR6, SMAD5, ANKEF1, KLHL11, DDB1, MDFIC, ALG9, PEG10, IL6ST, AGO2

Weak evidence from PAR-CLIP, PMID 24398324 (14):
CELSR3, SPRYD4, INHBA, CAPZA1, SMG1, UBE2D1, PTBP2, TRIM37, CDK4, CLIP1, SPPL2A, CDC50B, USP53, SVOP

Weak evidence from PAR-CLIP, PMID 26701625 (6):
- NACC2 (NACC family member 2)
- PKD1 (polycystin 1, transient receptor potential channel interacting)
- PPP1R18 (protein phosphatase 1 regulatory subunit 18)
- PTPN1 (protein tyrosine phosphatase non-receptor type 1)
- SDE2 (spliceosome associated SDE2)
- UHMK1 (U2AF homology motif kinase 1)

Weak evidence from PAR-CLIP, PMID 27292025 (6):
CD47 CDKL2 RBMS2 RDH11 TPRA1 ZMPSTE24
